cellobiose degradation locus of Bacillus coagulans (PUL0022)

Experimentally studied polysaccharide utilization locus (dbCAN-PUL).
Substrate: cellobiose
Direction: degradation
Organism: Bacillus coagulans
Genome: NC_016023.1, 736768-743451
Loci: BCOA_RS20690-BCOA_RS20715 (Bcoa_0688-Bcoa_0693)
Evidence: RT-PCR, gene deletion mutant and growth assay, enzyme activity assay
PMID: 30519284
CAZyme families: GH1
Paper: Simultaneous consumption of cellobiose and xylose by Bacillus coagulans to circumvent glucose repression and identification of its cellobiose-assimilating operons. 30519284, Biotechnol Biofuels. 2018 Dec 1;11:320. doi: 10.1186/s13068-018-1323-5. eCollection 2018.

BACKGROUND: The use of inedible lignocellulosic biomasses for biomanufacturing provides important environmental and economic benefits for society. Efficient co-utilization of lignocellulosic biomass-derived sugars, primarily glucose and xylose, is critical for the viability of lignocellulosic biorefineries. However, the phenomenon of glucose repression prevents co-utilization of both glucose and xylose in cellulosic hydrolysates. RESULTS: To circumvent glucose repression, co-utilization of cellobiose and xylose by Bacillus coagulans NL01 was investigated. During co-fermentation of cellobiose and xylose, B. coagulans NL01 simultaneously consumed the sugar mixtures and exhibited an improved lactic acid yield compared with co-fermentation of glucose and xylose. Moreover, the cellobiose metabolism of B. coagulans NL01 was investigated for the first time. Based on comparative genomic analysis, two gene clusters that encode two different operons of the cellobiose-specific phosphoenolpyruvate-dependent phosphotransferase system (assigned as CELO1 and CELO2) were identified. For CELO1, five genes were arranged as celA (encoding EIIA(cel)), celB (encoding EIIB(cel)), celC (encoding EIIC(cel)), pbgl (encoding 6-phospho-beta-glucosidase), and celR (encoding a transcriptional regulator), and these genes were found to be ubiquitous in different B. coagulans strains. Based on gene knockout results, CELO1 was confirmed to be responsible for the transport and assimilation of cellobiose. For CELO2, the five genes were arranged as celR, celB, celA, celX (encoding DUF871 domain-containing protein), and celC, and these genes were only found in some B. coagulans strains. However, through a comparison of cellobiose fermentation by NL01 and DSM1 that only possess CELO1, it was observed that CELO2 might also play an important role in the utilization of cellobiose in vivo despite the fact that no pbgl gene was found. When CELO1 or CELO2 was expressed in Escherichia coli, the recombinant strain exhibited distinct cellobiose uptake and consumption. CONCLUSIONS: This study demonstrated the cellobiose-assimilating pathway of B. coagulans and provided a new co-utilization strategy of cellobiose and xylose to overcome the obstacles that result from glucose repression in a biorefinery system.

Genes in order:

BCOA_RS20690, 1-1920 (-): transcription factor, HTH_11,Mga,DBD-SUPERFAMILY + 0039384,DBD-SUPERFAMILY + 0039384
BCOA_RS20695, 2218-3654 (-): CAZyme, GH1
BCOA_RS20700 (celB), 3816-5171 (-): transporter, TC 4.A.3.2.8
BCOA_RS20705, 5193-5696 (-): hypothetical protein
BCOA_RS20710, 5895-6218 (-): transporter, TC 4.A.3.2.6
BCOA_RS20715, 6352-6684 (-): transporter, TC 4.A.3.2.2